MNXR165342: phosphorylated butenolide synthase

Reaction: O-(S-3-oxodecanoylpantetheine-4'-phosphoryl)-L-serine residue (MNXM728593) + dihydroxyacetone phosphate (MNXM77) = a soluble [acyl-carrier protein] (MNXM740695) + 2-oxo-3-(phosphooxy)propyl 3-oxodecanoate (MNXM819635)
Mass and charge balanced.
EC numbers: 2.3.1.277 (phosphorylated butenolide synthase)

The same reaction in each source database:
- MetaCyc RXN1UA-47: a 3-oxodecanoyl-[acp] + glycerone phosphate => 2-oxo-3-(phosphooxy)propyl 3-oxodecanoate + a soluble [acyl-carrier protein]
